Reaction: Phosphatidylethanolamine(16:0/20:5(5Z,8Z,11Z,14Z,17Z)) (MNXM1093853) + H2O (WATER) = 1-hexadecanoyl-sn-glycero-3-phosphoethanolamine (MNXM32511) + (5Z,8Z,11Z,14Z,17Z)-eicosapentaenoate (MNXM727959)
Not balanced or not checked.

The same reaction in each source database:
- BiGG: H+ + Timnodonic acid C20:5, n-3 + 1-Acyl-sn-glycero-3-phosphoethanolamine (n-C16:0) = H2O H2O + Phosphatidylethanolamine(16:0/20:5(5Z,8Z,11Z,14Z,17Z))

Names: Phospholipase A2 (16:0/20:5(5Z,8Z,11Z,14Z,17Z)) (phosphatidylethanolamine)

Source identifiers: BiGG PLA2PE_PALM_EPA_c
MetaNetX MNXR161011
